EC 2.7.1.59, N-acetylglucosamine kinase (SABIO-RK enzyme)
Other names: ATP:N-acetyl-D-glucosamine 6-phosphotransferase; acetylglucosamine kinase (phosphorylating); ATP:2-acetylamino-2-deoxy-D-glucose 6-phosphotransferase; 2-acetylamino-2-deoxy-D-glucose kinase; acetylaminodeoxyglucokinase
Class: Transferases > Transferring phosphorous-containing groups > Phosphotransferases with an alcohol group as acceptor

Reactions measured:
- ATP + D-Glucose <-> ADP + D-Glucose 6-phosphate
- ATP + N-Acetyl-D-glucosamine <-> ADP + N-Acetyl-D-glucosamine 6-phosphate
- ATP + N-Acetyl-D-mannosamine <-> ADP + N-Acetyl-D-mannosamine 6-phosphate
- ATP + Glucose <-> ADP + Glucose 6-phosphate